# The Colicin J Lysis (Cjl) Family (TC 9.A.13)

Transporter Classification Database family. Class 9: Incompletely Characterized Transport Systems; subclass 9.A: Recognized transporters of unknown biochemical mechanism.

The colicin J lysis peptide Cjl is 65 aas long. There are several homologues in the databases. It is encoded within an operon in Shigella sonnei which includes the cgl(ORF65) and cga(ORF94; colicin J) genes. No transmembrane helix (TMpred), no signal peptide, and no prokaryotic protein motif (PROSITE) was identified in Cjl. Cjl has been shown to promote selective colicin J release from producer bacteria (Smajs and Weinstock, 2001). It may do so initially by forming pores before inducing cell lysis. The cjl gene superficially resembles the kil genes of some colicin plasmids coding for semispecific release of colicins from the producer bacteria. Expression of the kil genes also results in cell lysis and is regulated by the promoter that controls colicin gene expression.

The presumed transport reaction catalyzed by the colicin J lysis (Cjl) protein is:

colicin J (in) Æ colicin J (out)